Organism: Homo sapiens

Receptors in cell-cell communication lists:
- NCAM2 (Neural cell adhesion molecule 2): listed by Cellinker (via LIANA), NicheNet v2
- MTNR1B (Melatonin receptor type 1B): listed by NicheNet v1; predicted

Ligand: CDH13
Protein name: Cadherin-13